Reaction: HX + (R)-2-Hydroxyacid = an (S)-2-haloacid + H2O
Not balanced or not checked.

The same reaction in each source database:
- ModelSEED: H2O + (S)-2-Haloacid = HX + (R)-2-Hydroxyacid

Names: (S)-2-haloacid halidohydrolase

Source identifiers: ModelSEED rxn14230
MetaNetX MNXR151826
